plata_orig_xml (BioModels MODEL2408040005): Transport MT
Organism: an unnamed organism
51 reactions and 14 genes.

reaction | equation | compartment | EC | gene rule | PMID
DHAPtmt | Dihydroxyacetone_phosphate [mitochondria] <=> Dihydroxyacetone_phosphate [cytoplasm] | several | - | - | -
AMETtmt | S Adenosyl L methionine [mitochondria] <=> S Adenosyl L methionine [cytoplasm] | several | - | PFL2000w | -
ATPADPex mt | ADP [cytoplasm] + ATP [mitochondria] => ADP [mitochondria] + ATP [cytoplasm] | several | - | (PF10_0366) or (PF10_0051) | -
ATPtmt | ATP [mitochondria] + H2O [mitochondria] => ADP [mitochondria] + H [cytoplasm] + Phosphate [mitochondria] | several | - | (PF11_0485) or (PFB0795w) or (PFL1725w) or (MAL13P1_47) or (PF13_0061) or (MAL7P1_75) or (MAL7P1_340) | -
PIOHex mt | hydroxide_ion [mitochondria] + Phosphate [cytoplasm] => hydroxide_ion [cytoplasm] + Phosphate [mitochondria] | several | - | PFL0110c | -
3MOPtmt | S 3 Methyl 2 oxopentanoate [mitochondria] <=> S 3 Methyl 2 oxopentanoate [cytoplasm] | several | - | - | -
4HBAtmt | 4 Hydroxy benzyl alcohol [mitochondria] <=> 4 Hydroxy benzyl alcohol [cytoplasm] | several | - | - | -
4HBZtmt | 4_Hydroxybenzoate [mitochondria] <=> 4_Hydroxybenzoate [cytoplasm] | several | - | - | -
4MPETZtmt | 4 Methyl 5 2 phosphoethyl thiazole [mitochondria] <=> 4 Methyl 5 2 phosphoethyl thiazole [cytoplasm] | several | - | - | -
4MOPtmt | 4 Methyl 2 oxopentanoate [mitochondria] <=> 4 Methyl 2 oxopentanoate [cytoplasm] | several | - | - | -
5AOPtmt | 5 Amino 4 oxopentanoate [mitochondria] <=> 5 Amino 4 oxopentanoate [cytoplasm] | several | - | - | -
AHCYStmt | S Adenosyl L homocysteine [mitochondria] <=> S Adenosyl L homocysteine [cytoplasm] | several | - | - | -
ALALtmt | L_Alanine [mitochondria] <=> L_Alanine [cytoplasm] | several | - | - | -
ASPtmt | L_Aspartate [mitochondria] <=> L_Aspartate [cytoplasm] | several | - | - | -
CO2tmt | CO2 [mitochondria] <=> CO2 [cytoplasm] | several | - | - | -
COAtmt | Coenzyme_A [mitochondria] <=> Coenzyme_A [cytoplasm] | several | - | - | -
CPPPG3tmt | Coproporphyrinogen_III [mitochondria] <=> Coproporphyrinogen_III [cytoplasm] | several | - | - | -
CYSLtmt | L_Cysteine [mitochondria] <=> L_Cysteine [cytoplasm] | several | - | - | -
DHORtmt | S_Dihydroorotate [mitochondria] <=> S_Dihydroorotate [cytoplasm] | several | - | - | -
DXYL5Ptmt | 1 deoxy D xylulose 5 phosphate [mitochondria] <=> 1 deoxy D xylulose 5 phosphate [cytoplasm] | several | - | - | -
FUMtmt | Fumarate [mitochondria] <=> Fumarate [cytoplasm] | several | - | - | -
GDPtmt | GDP [mitochondria] <=> GDP [cytoplasm] | several | - | - | -
GLUASPtmt | L_Aspartate [mitochondria] + L_Glutamate [cytoplasm] => L_Aspartate [cytoplasm] + L_Glutamate [mitochondria] | several | - | - | -
GLYC3Ptmt | Glycerol 3 phosphate [mitochondria] <=> Glycerol 3 phosphate [cytoplasm] | several | - | - | -
GLYtmt | Glycine [mitochondria] <=> Glycine [cytoplasm] | several | - | - | -
GTPtmt | GTP [mitochondria] <=> GTP [cytoplasm] | several | - | - | -
H2O2tmt | Hydrogen_peroxide [mitochondria] <=> Hydrogen_peroxide [cytoplasm] | several | - | - | -
Htmt | H [mitochondria] <=> H [cytoplasm] | several | - | - | -
IPDPtmt | Isopentenyl_diphosphate [mitochondria] <=> Isopentenyl_diphosphate [cytoplasm] | several | - | - | -
NH4tmt | Ammonium [mitochondria] <=> Ammonium [cytoplasm] | several | - | - | -
NO2tmt | Nitrite [mitochondria] <=> Nitrite [cytoplasm] | several | - | - | -
NO3tmt | Nitrate [mitochondria] <=> Nitrate [cytoplasm] | several | - | - | -
O2tmt | O2 [mitochondria] <=> O2 [cytoplasm] | several | - | - | -
OCTDPtmt | all trans Octaprenyl diphosphate [mitochondria] <=> all trans Octaprenyl diphosphate [cytoplasm] | several | - | - | -
OROTtmt | Orotate [mitochondria] <=> Orotate [cytoplasm] | several | - | - | -
PHEMEtmt | Protoheme [mitochondria] <=> Protoheme [cytoplasm] | several | - | - | -
PPItmt | Diphosphate [mitochondria] <=> Diphosphate [cytoplasm] | several | - | - | -
PPP9tmt | Protoporphyrin [mitochondria] <=> Protoporphyrin [cytoplasm] | several | - | - | -
PPPG9tmt | Protoporphyrinogen_IX [mitochondria] <=> Protoporphyrinogen_IX [cytoplasm] | several | - | - | -
SUCCtmt | Succinate [mitochondria] <=> Succinate [cytoplasm] | several | - | - | -
THFtmt | 5 6 7 8 Tetrahydrofolate [mitochondria] <=> 5 6 7 8 Tetrahydrofolate [cytoplasm] | several | - | - | -
TYRLtmt | L_Tyrosine [mitochondria] <=> L_Tyrosine [cytoplasm] | several | - | - | -
PENDPtmt | all trans Pentaprenyl diphosphate [mitochondria] <=> all trans Pentaprenyl diphosphate [cytoplasm] | several | - | - | -
4MHETZtmt | 4 Methyl 5 2 hydroxyethyl thiazole [mitochondria] <=> 4 Methyl 5 2 hydroxyethyl thiazole [cytoplasm] | several | - | - | -
Acetyl-CoA:CoA antiporter, mitochondrial | Acetyl_CoA [cytoplasm] <=> Acetyl_CoA [mitochondria] | several | - | - | -
AKG_MALtmt | 2_Oxoglutarate [mitochondria] + L_Malate [cytoplasm] => 2_Oxoglutarate [cytoplasm] + L_Malate [mitochondria] | several | - | PF08_0031 | -
Q8H2tmt | Ubiquinol_8 [mitochondria] => Ubiquinol_8 [cytoplasm] | several | - | - | -
MLTHFtmt | 5 10 Methylenetetrahydrofolate [mitochondria] <=> 5 10 Methylenetetrahydrofolate [cytoplasm] | several | - | (MAL8P1_13) or (PF11_0172) | -
MLTHFt | mlthf [extracellular] <=> 5 10 Methylenetetrahydrofolate [cytoplasm] | several | - | (MAL8P1_13) or (PF11_0172) | -
OAAtmt | Oxaloacetate [mitochondria] <=> Oxaloacetate [cytoplasm] | several | - | - | -
AKG_OAAtmt | 2_Oxoglutarate [mitochondria] + Oxaloacetate [cytoplasm] => 2_Oxoglutarate [cytoplasm] + Oxaloacetate [mitochondria] | several | - | PF08_0031 | -